Staphylococcal Infections
Organism: Homo sapiens
Source: DisGeNet, disease

Members (5):
ACE, CD36, CSF3, CXCL8, TLR2